Pathway figure: Epigenetic regulation and post-translational modification of TFs involved in the anthocyanin biosynthetic pathway
Paper: Molecular insights into the regulation of flavonoid biosynthesis in fruits. Lili Chen, et al. Hortic Res. 2026 Feb;13(2). PMC12936441, F5
Possible Homo sapiens genes, matched automatically to the figure's text: MYB, COP1, MAPK3

Caption: Epigenetic regulation and post-translational modification of TFs involved in the anthocyanin biosynthetic pathway. (a) Methylation of the promoter region of MYBs represses their transcription. SNPs, insertion, and deletion of DNA fragments in MYB promoters impact gene transcriptions, leading to either activation or inhibition of anthocyanin biosynthesis. SNPs, single nucleotide polymorphisms. (b) Regulation modes of protein phosphorylation and ubiquitination. Ubiquitin ligases promote the ubiquitination and degradation of anthocyanin activators, thereby inhibiting anthocyanin biosynthesis. Protein kinase-mediated phosphorylation modification of activators either enhances or attenuates their protein activity, thus impacting anthocyanin accumulation
